aspartyl-glutamyl-valyl-aspartyl-p-nitroanilide
organism not stated, Comparative Toxicogenomics Database, MeSH C475509

Interactions in context:
- CASP3 protein results in increased cleavage of aspartyl-glutamyl-valyl-aspartyl-p-nitroanilide (PMID 11577002)
- [CASP3 protein results in increased cleavage of aspartyl-glutamyl-valyl-aspartyl-p-nitroanilide] which results in increased chemical synthesis of 4-nitroaniline (PMID 11577002)
